One subsystem of Ankrah2021 - Genome scale metabolic model of Drosophila gut microbe Lactobacillus plantarum (BioModels MODEL2002040006), a genome-scale metabolic model of Lactiplantibacillus plantarum: 3 reactions and 2 genes.

1. ALDD8x, EC 1.2.1.3
   D-Glyceraldehyde + H2O + NAD+ → (R)-Glycerate + 2 H+ + NADH  (cytoplasm)
   Genes: LpDm1_3062

2. Histidine decarboxylase, EC 4.1.1.22
   H+ + L-Histidine → CO2 + Histamine  (cytoplasm)
   Genes: non-geneassociatedreaction

3. HISTA, EC 2.6.1.38
   2-Oxoglutarate + L-Histidine ⇌ L-Glutamate + Imidazole pyruvate  (cytoplasm)
   Genes: non-geneassociatedreaction

Genes: LpDm1_3062, non-geneassociatedreaction

Subsystem: Histidine metabolism